Causal activity model. Organism: Mus musculus.

1. activity of Fam3a [PMID 31944392]
   occurs in: type B pancreatic cell [PMID 31944392]
   is causally upstream of or within insulin secretion [PMID 31944392]

2. activity of Fam3a [PMID 31944392]
   occurs in: type B pancreatic cell [PMID 31944392]
   is causally upstream of or within gene expression [PMID 31944392]

3. activity of Fam3a [PMID 31944392]
   occurs in: type B pancreatic cell [PMID 31944392]
   is causally upstream of or within glucose metabolic process [PMID 31944392]

4. activity of Fam3a [PMID 31944392]
   occurs in: type B pancreatic cell [PMID 31944392]
   is causally upstream of or within calcium ion homeostasis [PMID 31944392]

5. activity of Fam3a [PMID 31944392]
   occurs in: type B pancreatic cell [PMID 31944392]
   is causally upstream of or within mitochondrion organization [PMID 31944392]

6. activity of Fam3a [PMID 31944392]
   occurs in: type B pancreatic cell [PMID 31944392]
   is causally upstream of or within response to glucose [PMID 31944392]

7. activity of Fam3a [PMID 31944392]
   occurs in: pancreas [PMID 31944392]

8. activity of Fam3a [PMID 31944392]
   is causally upstream of or within ATP biosynthetic process [PMID 31944392]
Other statements:
- Fam3a
- gene expression
- insulin secretion
- molecular_function
- type B pancreatic cell

Gene products: Fam3a

Model: Fam3a mouse PMID:31944392